C1b-C1b:C8y+*-*+O1a:C1c-C1c
KEGG reaction class RC00210 (atom-type changes at the reaction centre, the different atoms and the matched atoms)

Substrate-product pairs:
  L-Serine / L-Tryptophan

Reactions:
  L-Serine + Indole <=> L-Tryptophan + H2O (R00674)
  L-Serine + Indoleglycerol phosphate <=> L-Tryptophan + D-Glyceraldehyde 3-phosphate + H2O (R02722)

Pathways:
  Glycine, serine and threonine metabolism (rn00260)
  Metabolic pathways (rn01100)

Orthologs:
  tryptophan synthase [EC:4.2.1.20] (K01694)
  tryptophan synthase alpha chain [EC:4.2.1.20] (K01695)
  tryptophan synthase beta chain [EC:4.2.1.20] (K01696)
  tryptophan synthase beta chain [EC:4.2.1.20] (K06001)
